Reaction: H2O + L-Lysyl-p-nitroanilide <-> L-Lysine + 4-Nitroaniline (SABIO-RK)

Bacillus subtilis: bacterial leucyl aminopeptidase (EC 3.4.11.10), ywaD (P25152). Source: The ywad gene from Bacillus subtilis encodes a double-zinc aminopeptidase (PMID 15668014).
  H2O + L-Lysyl-p-nitroanilide => L-Lysine + 4-Nitroaniline; recombinant; pH 8, 30 °C; kcat/Km(L-Lysyl-p-nitroanilide) 1.2e+04 M^-1 s^-1, concentration(L-Lysyl-p-nitroanilide) 0.0001 to 0.01 M, kcat 10 s^-1, Km(L-Lysyl-p-nitroanilide) 0.00085 M
Homo sapiens: leukotriene-A4 hydrolase (EC 3.3.2.6), LTA4H (P09960). Source: Leukotriene A4 hydrolase: an anion activated peptidase (PMID 1536866).
  H2O + L-Lysyl-p-nitroanilide => 4-Nitroaniline + L-Lysine; tissue leukocyte; rate law Michaelis-Menten; pH 7.6, 22 °C; kcat 0.04 s^-1, concentration(unknown compound) 0.002 mg/ml, Vmax 5e-07 mol s^-1 g^-1, concentration(L-Lysyl-p-nitroanilide) 0.00012 to 0.004 M, Km(L-Lysyl-p-nitroanilide) 0.0001 M, kcat/Km(L-Lysyl-p-nitroanilide) 400 M^-1 s^-1
Pyrococcus furiosus: aminopeptidase Y (EC 3.4.11.15), PF1861 (Q8TZW4). Source: Characterization of a novel zinc-containing, lysine-specific aminopeptidase from the hyperthermophilic archaeon Pyrococcus furiosus (PMID 15743956).
  H2O + L-Lysyl-p-nitroanilide => L-Lysine + 4-Nitroaniline; pH 8, 100 °C; Vmax 0.04833 mol s^-1 g^-1, Km(L-Lysyl-p-nitroanilide) 0.0046 M, kcat 1260 s^-1, kcat/Km(L-Lysyl-p-nitroanilide) 2.74e+05 M^-1 s^-1, concentration(L-Lysyl-p-nitroanilide) 0 to 0.015 M
  L-Lysyl-p-nitroanilide + H2O => L-Lysine + 4-Nitroaniline; recombinant; pH 8, 100 °C; Km(L-Lysyl-p-nitroanilide) 0.004 M, Vmax 0.04783 mol s^-1 g^-1, concentration(L-Lysyl-p-nitroanilide) 0 to 0.015 M, kcat 1840 s^-1, kcat/Km(L-Lysyl-p-nitroanilide) 4.6e+05 M^-1 s^-1